SynGO synapse annotation of Slc10a4
GO-CAM causal activity model. Organism: Mus musculus.
Rationale: In first attempts to dissect the molecular function of the putative transporter SLC10A4, the authors measured dopamine metabolite concentrations in nucleus accumbens and caudate putamen (both rich in dopaminergic neurons) (as shown in Fig. 3A) and concluded from the results that dopamine uptake and intracellular metabolism are affected. Additionally, dopamine metabolite ratios (table S2) indicated increased dopamine turnover in KO mice. They showed significantly reduced dopamine uptake into SVs in slc10a4 KO mice (Fig. 4F), as compared to those derived from WT and slc10a4 overexpressing mice. Chronoamperometric measurements in the striatum in vivo showed extrasynaptic accumulation of dopamine and reduced dopamine turnover in KO mice as compared to controls (Fig. 5).. Experimental description: SLC10A4 Null Mutant and tgNSE-SLC10A4 Mice (M&M) The Slc10a4 null mutant (KO) mouse line was generated by Texas A&M Institute for Genomic Medicine TIGM (TX, USA, http://www.tigm.org/).

Annotated activities:
1. activity of Slc10a4 [cell-free assay, electrophysiology assay, knockout, transport assay: PMID 25176177]
   part of: regulation of neurotransmitter loading into synaptic vesicle (occurs in dopaminergic synapse (part of striatum)) [PMID 25176177]

Gene products: Slc10a4